# (3R,6Z,9Z,12Z,15Z,18Z)-3-hydroxytetracosapentaenoyl-CoA:NAD+ oxidoreductase
KEGG reaction R07952

[Equation]
(3R,6Z,9Z,12Z,15Z,18Z)-3-Hydroxytetracosapentaenoyl-CoA + NAD+ <=> (6Z,9Z,12Z,15Z,18Z)-3-Oxotetracosapentaenoyl-CoA + NADH + H+

[Compounds]
  NAD+ (C00003, C21H28N7O14P2)
  NADH (C00004, C21H29N7O14P2)
  H+ (C00080, H)
  (3R,6Z,9Z,12Z,15Z,18Z)-3-Hydroxytetracosapentaenoyl-CoA (C16388, C45H72N7O18P3S)
  (6Z,9Z,12Z,15Z,18Z)-3-Oxotetracosapentaenoyl-CoA (C16389, C45H70N7O18P3S)

[Substrate-product pairs]
  NAD+ / NADH (RC00001)
  (3R,6Z,9Z,12Z,15Z,18Z)-3-Hydroxytetracosapentaenoyl-CoA / (6Z,9Z,12Z,15Z,18Z)-3-Oxotetracosapentaenoyl-CoA (RC00029)

[Pathways]
  Biosynthesis of unsaturated fatty acids (map01040)
  Metabolic pathways (map01100)
  Fatty acid metabolism (map01212)

[Modules]
  beta-Oxidation, peroxisome, VLCFA (M00861)

[Enzymes]
  (EC 1.1.1.-)

[Orthologs]
  (3R)-3-hydroxyacyl-CoA dehydrogenase / 3a,7a,12a-trihydroxy-5b-cholest-24-enoyl-CoA hydratase / enoyl-CoA hydratase 2 (HSD17B4, K12405): human HSD17B4
